Oxct2a (MGI:MGI:1891061)
Organism: Mus musculus
Type: Gene Ontology causal activity model

Annotated activities:
- Oxct2a acts causally upstream of or within succinyl-CoA metabolic process [sequence alignment: PMID 11090426]
- Oxct2a acts causally upstream of or within obsolete ketone body metabolic process [direct assay: PMID 12534938]
- Oxct2a has succinyl-CoA:3-oxo-acid CoA-transferase activity [direct assay: PMID 12534938]
Other statements:
- Oxct2a (located in mitochondrion (part of brain)) [high throughput direct assay: PMID 14651853]
- Oxct2a (located in mitochondrion (part of heart)) [high throughput direct assay: PMID 14651853]
- Oxct2a (located in mitochondrion (part of liver)) [high throughput direct assay: PMID 14651853]
- Oxct2a (located in mitochondrion (part of metanephros)) [high throughput direct assay: PMID 14651853]
- Oxct2a (located in mitochondrion) [author statement supported by traceable reference: PMID 11756565]